Ortholog: actin-related protein 10
KEGG ortholog K16576
Symbol: ACTR10, ARP11

Pathways
- Phagosome (map04145)
- Motor proteins (map04814)
- Amyotrophic lateral sclerosis (map05014)
- Huntington disease (map05016)
- Pathways of neurodegeneration - multiple diseases (map05022)
- Salmonella infection (map05132)

Functional classification
- KEGG Orthology (KO) > Brite Hierarchies > Protein families: genetic information processing > Chromosome and associated proteins
- KEGG Orthology (KO) > Brite Hierarchies > Protein families: signaling and cellular processes > Cytoskeleton proteins
- Chromosome and associated proteins > Eukaryotic type > Centrosome formation proteins > Microtubules and associated factors > Dynactin complex
- Cytoskeleton proteins > Eukaryotic cytoskeleton proteins > Actin filaments / Microfilaments > Actins > Actin-related proteins

Genes in model organisms
- Homo sapiens (human): ACTR10
- Mus musculus (house mouse): Actr10
- Drosophila melanogaster (fruit fly): Arp10
- Rattus norvegicus (rat): Actr10
- Danio rerio (zebrafish): actr10

References
- Eckley DM and Schroer TA. Interactions between the evolutionarily conserved, actin-related protein, Arp11, actin, and Arp1. Mol Biol Cell 14:2645-54 (2003) doi:10.1091/mbc.E03-01-0049
